# QorR regulon

Organism: Frankia sp. CcI3
Source: RegPrecise 3
Regulator type: Transcription factor
Regulation mode: repressor
Size: 2 genes in 2 operons
Method: comparative genomics reconstruction; positions are relative to the first gene's start codon

Regulated operons:
Operon qorR
  Site: CGGTTACCGCGGGGATACCGG at -42 (score 5.8)
  qorR (Francci3_2019): Redox-sensing transcriptional regulator QorR, HxlR family
Operon qorB
  Site: CCGGTATCCCCGCGGTAACCG at -87 (score 5.8)
  qorB (Francci3_2018): Quinone oxidoreductase 2, NAD(P)H dependent (EC 1.6.5.2)

Biological process: Energy metabolism
Regulator family: HxlR
Regulator locus tag: Francci3_2019
Regulog: QorR - Frankineae/Propionibacterineae/Pseudonocardiaceae
